Catsper3 (MGI:MGI:1924106)
GO-CAM causal activity model. Organism: Mus musculus.

Annotated activities:
- Catsper3 acts causally upstream of or within sperm capacitation (occurs in sperm) [mutant phenotype: PMID 17227845]
- Catsper3 acts causally upstream of or within flagellated sperm motility [mutant phenotype: PMID 17227845]
- Catsper3 acts causally upstream of or within sodium ion transport (occurs in sperm) [mutant phenotype: PMID 17227845]
- Catsper3 has protein binding; input Catsper1 [physical interaction: PMID 17227845]
- Catsper3 has voltage-gated calcium channel activity; occurs in sperm [mutant phenotype: PMID 17227845]
Other statements:
- Catsper3 (located in acrosomal vesicle (part of sperm)) [direct assay: PMID 16107607]
- Catsper3 (located in acrosomal vesicle (part of spermatid)) [direct assay: PMID 16107607]
- Catsper3 (located in endoplasmic reticulum (part of testis)) [direct assay: PMID 17662146]